Dias2019 - GSM model of S. pneumoniae R6 (BioModels BIOMD0000001090): genome-scale metabolic model of Streptococcus pneumoniae R6
Publication: PMID 31293525, PMID 31293525
Phenotypically Reconciled Genome-scale Metabolic Model for the Metabolism of Streptococcus pneumoniae Strain R6.

The model has 529 reactions, 422 metabolites and 372 genes. Metabolites by compartment: cytoplasmic 349, extracellular 73.

Subsystems (reactions, genes):
- Transporters pathway: 75, 81
- Drains pathway: 67, 0
- Pyrimidine metabolism: 48, 29
- Purine metabolism: 46, 41
- Fatty acid biosynthesis: 38, 8
- Glycolysis / Gluconeogenesis: 22, 26
- Reactions with no subsystem: 21, 21
- Phenylalanine, tyrosine and tryptophan biosynthesis: 18, 21
- 2-Oxocarboxylic acid metabolism: 17, 12
- Pyruvate metabolism: 17, 19
- Arginine and proline metabolism: 16, 14
- Pentose phosphate pathway: 16, 19
- Alanine, aspartate and glutamate metabolism: 15, 16
- Cysteine and methionine metabolism: 15, 13
- Folate biosynthesis: 15, 6
- Galactose metabolism: 14, 17
- Valine, leucine and isoleucine biosynthesis: 14, 8
- Biomass Pathway: 13, 8
- One carbon pool by folate: 13, 8
- Lysine biosynthesis: 12, 7
- Peptidoglycan biosynthesis: 12, 14
- Glycine, serine and threonine metabolism: 11, 15
- Methane metabolism: 11, 21
- Terpenoid backbone biosynthesis: 10, 8
- Glycerophospholipid metabolism: 10, 10
- Starch and sucrose metabolism: 10, 8
- Nicotinate and nicotinamide metabolism: 9, 7
- Pantothenate and CoA biosynthesis: 8, 7
- Nitrogen metabolism: 7, 9
- Glycerolipid metabolism: 7, 6
- Fructose and mannose metabolism: 6, 8
- Valine, leucine and isoleucine degradation: 6, 3
- D-Glutamine and D-glutamate metabolism: 5, 7
- Riboflavin metabolism: 5, 4
- Biosynthesis of unsaturated fatty acids: 4, 3
- Citrate cycle (TCA cycle): 4, 4
- Spontaneous: 3, 3
- D-Alanine metabolism: 3, 3
- Vitamin B6 metabolism: 2, 3
- Non enzymatic: 1, 0
- beta-Alanine metabolism: 1, 2